Regulon: THF regulon
Species: Lactobacillus rhamnosus GG
Database: RegPrecise 3
Biological process: Folate metabolism
Effector: Tetrahydrofolate
Regulator family: RF01831
Regulog: THF - Lactobacillaceae
Regulator type: RNA regulatory element
Size: 1 genes in 1 operons
Method: comparative genomics reconstruction; positions are relative to the first gene's start codon

Regulated operons:
- folT. Element: TCTAGGAGTAGGAAC... at -133 (score 73.2). Genes: folT (LGG_02255): Substrate-specific component FolT of folate ECF transporter.
